# Targets of STE12

Organism: Saccharomyces cerevisiae S288C
Source: Saccharomyces Genome Database

Activated targets (42):
- HTB2 (YBL002W), histone H2B: microarray RNA expression level, signal transduction
- ALG14 (YBR070C), N-acetylglucosaminyldiphosphodolichol N-acetylglucosaminyltransferase anchoring subunit ALG14: microarray RNA expression level, signal transduction
- TKL2 (YBR117C), transketolase TKL2: microarray RNA expression level, signal transduction
- SRD1 (YCR018C), Srd1p: microarray RNA expression level, signal transduction
- DHH1 (YDL160C), DExD/H-box ATP-dependent RNA helicase DHH1: microarray RNA expression level, signal transduction
- ENT1 (YDL161W), epsin: microarray RNA expression level, signal transduction
- FMP45 (YDL222C), Fmp45p: microarray RNA expression level, signal transduction
- PST1 (YDR055W), Pst1p: microarray RNA expression level, signal transduction
- MTC7 (YEL033W), Mtc7p: microarray RNA expression level, signal transduction
- RNR1 (YER070W), ribonucleotide-diphosphate reductase subunit RNR1: microarray RNA expression level, signal transduction
- SSA4 (YER103W), Hsp70 family chaperone SSA4: microarray RNA expression level, signal transduction
- MPT5 (YGL178W), Mpt5p: microarray RNA expression level, signal transduction
- GPC1 (YGR149W), glycerophosphocholine acyltransferase: microarray RNA expression level, signal transduction
- RTA1 (YGR213C), Rta1p: microarray RNA expression level, signal transduction
- AIM17 (YHL021C), Aim17p: microarray RNA expression level, signal transduction
- SPO12 (YHR152W), Spo12p: microarray RNA expression level, signal transduction; chromatin immunoprecipitation-chip
- LIN1 (YHR156C), U5 snRNP complex subunit LIN1: microarray RNA expression level, signal transduction
- PRM5 (YIL117C), pheromone-regulated protein PRM5: microarray RNA expression level, signal transduction
- GAT4 (YIR013C), Gat4p: microarray RNA expression level, signal transduction
- FLO11 (YIR019C), Flo11p: microarray RNA expression level, signal transduction
- TPH3 (YJL016W), Tph3p: microarray RNA expression level, signal transduction
- IRC9 (YJL142C), Irc9p: microarray RNA expression level, signal transduction
- PGU1 (YJR153W), endo-polygalacturonase: microarray RNA expression level, signal transduction
- KTR2 (YKR061W), mannosyltransferase KTR2: microarray RNA expression level, signal transduction; chromatin immunoprecipitation-chip
- NFG1 (YLR042C), Nfg1p: microarray RNA expression level, signal transduction
- YPS1 (YLR120C), aspartyl protease: microarray RNA expression level, signal transduction
- MID2 (YLR332W), Mid2p: microarray RNA expression level, signal transduction; chromatin immunoprecipitation-chip
- SFP1 (YLR403W), zinc-coordinating transcription factor SFP1: microarray RNA expression level, signal transduction
- PUN1 (YLR414C), Pun1p: microarray RNA expression level, signal transduction
- CAR2 (YLR438W), ornithine-oxo-acid transaminase: microarray RNA expression level, signal transduction
- TSL1 (YML100W), trehalose 6-phosphate synthase/phosphatase complex subunit: microarray RNA expression level, signal transduction
- STO1 (YMR125W), Sto1p: microarray RNA expression level, signal transduction
- DDR48 (YMR173W), DNA damage-responsive protein 48: microarray RNA expression level, signal transduction
- COG5 (YNL051W), Golgi transport complex subunit COG5: microarray RNA expression level, signal transduction
- ASI2 (YNL159C), Asi2p: microarray RNA expression level, signal transduction
- BNI5 (YNL166C), Bni5p: microarray RNA expression level, signal transduction
- WSC2 (YNL283C), Wsc2p: microarray RNA expression level, signal transduction
- RTS2 (YOR077W), Rts2p: microarray RNA expression level, signal transduction
- YOR225W: microarray RNA expression level, signal transduction
- SRL1 (YOR247W), Srl1p: microarray RNA expression level, signal transduction; chromatin immunoprecipitation-chip
- YOR248W: microarray RNA expression level, signal transduction
- YPL114W: microarray RNA expression level, signal transduction

Targets with no stated sign (134):
- YNCK0019W (tA(AGC)K2), tRNA-Ala: chromatin immunoprecipitation-chip
- YNCG0029C (tK(UUU)G2), tRNA-Lys: chromatin immunoprecipitation-chip
- YNCP0017C (tK(UUU)P), tRNA-Lys: chromatin immunoprecipitation-chip
- YNCE0014W (tQ(UUG)E1), tRNA-Gln: chromatin immunoprecipitation-chip
- YNCM0033C (tR(UCU)M1), tRNA-Arg: chromatin immunoprecipitation-chip
- FRT2 (YAL028W), Frt2p: chromatin immunoprecipitation-chip
- MYO4 (YAL029C), myosin 4: chromatin immunoprecipitation-chip
- CDC19 (YAL038W), pyruvate kinase CDC19: chromatin immunoprecipitation-chip
- CYC3 (YAL039C), holocytochrome c synthase CYC3: chromatin immunoprecipitation-chip
- BUD14 (YAR014C), protein phosphatase regulator BUD14: chromatin immunoprecipitation-chip
- ADE1 (YAR015W), phosphoribosylaminoimidazolesuccinocarboxamide synthase: chromatin immunoprecipitation-chip
- FUS3 (YBL016W), mitogen-activated serine/threonine-protein kinase FUS3: chromatin immunoprecipitation-chip
- PEP1 (YBL017C), type I sorting receptor: chromatin immunoprecipitation-chip
- YEL1 (YBL060W), Arf family guanine nucleotide exchange factor YEL1: chromatin immunoprecipitation-chip
- SKT5 (YBL061C), Skt5p: chromatin immunoprecipitation-chip
- CHS3 (YBR023C), chitin synthase CHS3: chromatin immunoprecipitation-chip
- SCO2 (YBR024W), putative thioredoxin peroxidase SCO2: chromatin immunoprecipitation-chip
- FIG1 (YBR040W), Fig1p: chromatin immunoprecipitation-chip
- TCM62 (YBR044C), Tcm62p: chromatin immunoprecipitation-chip, cellular response to heat
- ORC2 (YBR060C), origin recognition complex subunit 2: chromatin immunoprecipitation-chip
- NRG2 (YBR066C), Nrg2p: chromatin immunoprecipitation-chip
- UBC4 (YBR082C), E2 ubiquitin-conjugating protein UBC4: chromatin immunoprecipitation-chip
- TEC1 (YBR083W), Tec1p: chromatin immunoprecipitation-chip
- SLI15 (YBR156C), Sli15p: chromatin immunoprecipitation-chip
- ICS2 (YBR157C), Ics2p: chromatin immunoprecipitation-chip
- AMN1 (YBR158W), Amn1p: chromatin immunoprecipitation-chip
- FUS1 (YCL027W), Fus1p: chromatin immunoprecipitation-chip
- KAR4 (YCL055W), Kar4p: chromatin immunoprecipitation-chip
- PEX34 (YCL056C), Pex34p: chromatin immunoprecipitation-chip
- PCL2 (YDL127W), cyclin PCL2: chromatin immunoprecipitation-chip
- RDI1 (YDL135C), Rdi1p: chromatin immunoprecipitation-chip
- AFR1 (YDR085C), Afr1p: chromatin immunoprecipitation-chip
- SSS1 (YDR086C), translocon subunit SSS1: chromatin immunoprecipitation-chip
- GIC2 (YDR309C), Gic2p: chromatin immunoprecipitation-chip
- SUM1 (YDR310C), Sum1p: chromatin immunoprecipitation-chip
- TFB1 (YDR311W), TFIIH/NER complex subunit TFB1: chromatin immunoprecipitation-chip
- SSF2 (YDR312W), rRNA-binding ribosome biosynthesis protein: chromatin immunoprecipitation-chip
- APA2 (YDR530C), bifunctional AP-4-A phosphorylase/ADP sulfurylase: chromatin immunoprecipitation-chip
- CAB1 (YDR531W), pantothenate kinase: chromatin immunoprecipitation-chip
- CAJ1 (YER048C), Caj1p: chromatin immunoprecipitation-chip
- VHR2 (YER064C), Vhr2p: chromatin immunoprecipitation-chip, cellular response to heat
- BEM2 (YER155C), GTPase-activating protein BEM2: chromatin immunoprecipitation-chip
- STE2 (YFL026W), alpha-factor pheromone receptor STE2: chromatin immunoprecipitation-chip
- GYP8 (YFL027C), GTPase-activating protein GYP8: chromatin immunoprecipitation-chip
- ACT1 (YFL039C), actin: chromatin immunoprecipitation-chip
- SCW11 (YGL028C), putative glucan endo-1,3-beta-D-glucosidase: chromatin immunoprecipitation-chip
- RPL9A (YGL147C), 60S ribosomal protein uL6 RPL9A: chromatin immunoprecipitation-chip, cellular response to heat
- SUT1 (YGL162W), Sut1p: chromatin immunoprecipitation-chip
- RAD54 (YGL163C), DNA-dependent ATPase RAD54: chromatin immunoprecipitation-chip
- MSB2 (YGR014W), Msb2p: chromatin immunoprecipitation-chip
- MUP1 (YGR055W), Mup1p: chromatin immunoprecipitation-chip, cellular response to heat
- CLB1 (YGR108W), B-type cyclin CLB1: chromatin immunoprecipitation-chip
- CRH1 (YGR189C), transglycosylase: chromatin immunoprecipitation-chip
- RPS0A (YGR214W), 40S ribosomal protein uS2 RPS0A: chromatin immunoprecipitation-chip, cellular response to heat
- TOS2 (YGR221C), Tos2p: chromatin immunoprecipitation-chip
- PET54 (YGR222W), Pet54p: chromatin immunoprecipitation-chip
- GPA1 (YHR005C), guanine nucleotide-binding protein subunit alpha: chromatin immunoprecipitation-chip
- KSP1 (YHR082C), putative serine/threonine protein kinase KSP1: chromatin immunoprecipitation-chip
- SAM35 (YHR083W), SAM complex subunit SAM35: chromatin immunoprecipitation-chip
- STE12 (YHR084W), homeodomain family transcription factor STE12: chromatin immunoprecipitation-chip
- MTC6 (YHR151C), Mtc6p: chromatin immunoprecipitation-chip
- RPS4B (YHR203C), 40S ribosomal protein eS4 RPS4B: chromatin immunoprecipitation-chip, cellular response to heat
- SCH9 (YHR205W), serine/threonine protein kinase SCH9: chromatin immunoprecipitation-chip
- BAR1 (YIL015W), aspartyl protease BAR1: chromatin immunoprecipitation-chip
- CST6 (YIL036W), Cst6p: chromatin immunoprecipitation-chip
- PRM2 (YIL037C), pheromone-regulated protein PRM2: chromatin immunoprecipitation-chip
- SIM1 (YIL123W), putative glucosidase SIM1: chromatin immunoprecipitation-chip
- MNN5 (YJL186W), alpha-1,2-mannosyltransferase MNN5: chromatin immunoprecipitation-chip
- SWE1 (YJL187C), tyrosine protein kinase SWE1: chromatin immunoprecipitation-chip
- KCH1 (YJR054W), Kch1p: chromatin immunoprecipitation-chip
- RPS5 (YJR123W), 40S ribosomal protein uS7 RPS5: chromatin immunoprecipitation-chip, cellular response to heat
- DID4 (YKL002W), ESCRT-III subunit protein DID4: chromatin immunoprecipitation-chip
- MRP17 (YKL003C), mitochondrial 37S ribosomal protein bS6m MRP17: chromatin immunoprecipitation-chip
- MAE1 (YKL029C), malate dehydrogenase (oxaloacetate-decarboxylating): chromatin immunoprecipitation-chip, cellular response to heat
- YJU2 (YKL095W), mRNA splicing protein YJU2: chromatin immunoprecipitation-chip
- YKL096C-B, uncharacterized protein: chromatin immunoprecipitation-chip
- CWP1 (YKL096W), Cwp1p: chromatin immunoprecipitation-chip
- GFA1 (YKL104C), glutamine--fructose-6-phosphate transaminase (isomerizing) GFA1: chromatin immunoprecipitation-chip
- HYM1 (YKL189W), Hym1p: chromatin immunoprecipitation-chip
- CBT1 (YKL208W), Cbt1p: chromatin immunoprecipitation-chip
- STE6 (YKL209C), ATP-binding cassette a-factor transporter STE6: chromatin immunoprecipitation-chip
- YKR041W, uncharacterized protein: chromatin immunoprecipitation-chip
- UTH1 (YKR042W), SUN family protein UTH1: chromatin immunoprecipitation-chip
- YKR075C, uncharacterized protein: chromatin immunoprecipitation-chip
- ECM4 (YKR076W), S-glutathionyl-(chloro)hydroquinone reductase: chromatin immunoprecipitation-chip
- SRL3 (YKR091W), DNA-binding protein SRL3: chromatin immunoprecipitation-chip
- RAX2 (YLR084C), Rax2p: chromatin immunoprecipitation-chip
- PUT1 (YLR142W), proline dehydrogenase: chromatin immunoprecipitation-chip, cellular response to heat
- CPR6 (YLR216C), peptidylprolyl isomerase CPR6: chromatin immunoprecipitation-chip
- BUD8 (YLR353W), Bud8p: chromatin immunoprecipitation-chip
- REH1 (YLR387C), Reh1p: chromatin immunoprecipitation-chip, cellular response to heat
- YLR412C-A, uncharacterized protein: chromatin immunoprecipitation-chip
- INA1 (YLR413W), Ina1p: chromatin immunoprecipitation-chip
- SST2 (YLR452C), GTPase-activating protein SST2: chromatin immunoprecipitation-chip
- PRP39 (YML046W), Prp39p: chromatin immunoprecipitation-chip
- PRM6 (YML047C), pheromone-regulated K(+) transporter PRM6: chromatin immunoprecipitation-chip
- GID8 (YMR135C), glucose-induced degradation complex subunit GID8: chromatin immunoprecipitation-chip
- GAT2 (YMR136W), Gat2p: chromatin immunoprecipitation-chip
- VTI1 (YMR197C), v-SNARE protein VTI1: chromatin immunoprecipitation-chip
- CIK1 (YMR198W), Cik1p: chromatin immunoprecipitation-chip
- FUS2 (YMR232W), Fus2p: chromatin immunoprecipitation-chip
- SCW10 (YMR305C), putative family 17 glucosidase: chromatin immunoprecipitation-chip
- FKS3 (YMR306W), putative 1,3-beta-D-glucan synthase: chromatin immunoprecipitation-chip
- KSH1 (YNL024C-A), Ksh1p: chromatin immunoprecipitation-chip
- MSG5 (YNL053W), tyrosine/serine/threonine protein phosphatase MSG5: chromatin immunoprecipitation-chip
- TCB2 (YNL087W), tricalbin: chromatin immunoprecipitation-chip
- INP52 (YNL106C), phosphatidylinositol-3-/phosphoinositide 5-phosphatase INP52: chromatin immunoprecipitation-chip
- RPS3 (YNL178W), 40S ribosomal protein uS3 RPS3: chromatin immunoprecipitation-chip
- RHO5 (YNL180C), Rho family GTPase RHO5: chromatin immunoprecipitation-chip
- CHS1 (YNL192W), chitin synthase CHS1: chromatin immunoprecipitation-chip
- SEC2 (YNL272C), guanine nucleotide exchange factor SEC2: chromatin immunoprecipitation-chip
- PRM1 (YNL279W), pheromone-regulated protein PRM1: chromatin immunoprecipitation-chip
- ERG24 (YNL280C), delta(14)-sterol reductase: chromatin immunoprecipitation-chip
- CLA4 (YNL298W), serine/threonine protein kinase CLA4: chromatin immunoprecipitation-chip
- AGA1 (YNR044W), Aga1p: chromatin immunoprecipitation-chip
- GAS5 (YOL030W), 1,3-beta-glucanosyltransferase: chromatin immunoprecipitation-chip
- SIL1 (YOL031C), Sil1p: chromatin immunoprecipitation-chip
- ATG19 (YOL082W), Atg19p: chromatin immunoprecipitation-chip
- WSC3 (YOL105C), Wsc3p: chromatin immunoprecipitation-chip
- CMR2 (YOR093C), Cmr2p: chromatin immunoprecipitation-chip
- ARF3 (YOR094W), Arf family GTPase ARF3: chromatin immunoprecipitation-chip
- RPL33B (YOR234C), 60S ribosomal protein eL33 RPL33B: chromatin immunoprecipitation-chip, cellular response to heat
- ENV9 (YOR246C), Env9p: chromatin immunoprecipitation-chip
- YOR302W, uncharacterized protein: chromatin immunoprecipitation-chip, cellular response to heat
- CAM1 (YPL048W), translation elongation factor EF1B gamma: chromatin immunoprecipitation-chip
- DIG1 (YPL049C), Dig1p: chromatin immunoprecipitation-chip
- PRM4 (YPL156C), pheromone-regulated protein PRM4: chromatin immunoprecipitation-chip
- SVS1 (YPL163C), Svs1p: chromatin immunoprecipitation-chip
- CUP9 (YPL177C), Cup9p: chromatin immunoprecipitation-chip
- PRM3 (YPL192C), pheromone-regulated protein PRM3: chromatin immunoprecipitation-chip
- HAL1 (YPR005C), Hal1p: chromatin immunoprecipitation-chip
- CLB2 (YPR119W), B-type cyclin CLB2: chromatin immunoprecipitation-chip
- AXL1 (YPR122W), Axl1p: chromatin immunoprecipitation-chip
- RHO1 (YPR165W), Rho family GTPase RHO1: chromatin immunoprecipitation-chip

Regulator gene: YHR084W, homeodomain family transcription factor STE12
